MNXR206559: reaction in the MetaNetX namespace

Reaction: UDP (MNXM1102128) + D-galactosyl-N-acylsphingosine (MNXM1560611) = UDP-alpha-D-galactose (MNXM1104754) + N-acylsphingosine (MNXM1563937)
Not balanced or not checked.
Compounds:
- UDP (MNXM1102128; chebi:58223), C9H11N2O12P2, charge -3, SMILES O=C1C=CN([C@@H]2O[C@H](COP(=O)([O-])OP(=O)([O-])[O-])[C@@H](O)[C@H]2O)C(=O)N1
- D-galactosyl-N-acylsphingosine (MNXM1560611; vmhM:galside_hs), C40H77NO8, charge 0, SMILES CCCCCCCCCCCCC/C=C/C(O)C(CO[C@@H]1O[C@H](CO)[C@H](O)[C@H](O)[C@H]1O)N=C(O)CCCCCCCCCCCCCCC
- UDP-alpha-D-galactose (MNXM1104754; chebi:66914), C15H22N2O17P2, charge -2, SMILES O=C1C=CN([C@@H]2O[C@H](COP(=O)([O-])OP(=O)([O-])O[C@H]3O[C@H](CO)[C@H](O)[C@H](O)[C@H]3O)[C@@H](O)[C@H]2O)C(=O)N1
- N-acylsphingosine (MNXM1563937; vmhM:crm_hs), C19H36NO3*, charge 0, SMILES [*]C(=O)N[C@@H](CO)[C@H](O)/C=C/CCCCCCCCCCCCC

The same reaction in each source database:
- VMH RE2677C: UDP-D-galactose(2-) + N-acylsphingosine => h + UDP + D-galactosyl-N-acylsphingosine
- VMH RE2677E: UDP-D-galactose(2-) + N-acylsphingosine => h + UDP + D-galactosyl-N-acylsphingosine
- VMH RE2677G: UDP-D-galactose(2-) + N-acylsphingosine => h + UDP + D-galactosyl-N-acylsphingosine
- VMH RE2677N: UDP-D-galactose(2-) + N-acylsphingosine => h + UDP + D-galactosyl-N-acylsphingosine
- VMH RE2677R: N-acylsphingosine + UDP-D-galactose(2-) => h + UDP + D-galactosyl-N-acylsphingosine
